RHEA:85851: 4-aminobenzoate + UDP-alpha-D-glucose = 1-O-(4-aminobenzoyl)-beta-D-glucose + UDP

Left side:
- 4-aminobenzoate: CHEBI:17836; formula C7H6NO2, charge -1; SMILES Nc1ccc(C(=O)[O-])cc1
- UDP-alpha-D-glucose [UDP-α-D-glucose(2−)]: CHEBI:58885; formula C15H22N2O17P2, charge -2; SMILES O=c1ccn([C@@H]2O[C@H](COP(=O)([O-])OP(=O)([O-])O[C@H]3O[C@H](CO)[C@@H](O)[C@H](O)[C@H]3O)[C@@H](O)[C@H]2O)c(=O)[nH]1
Right side:
- 1-O-(4-aminobenzoyl)-beta-D-glucose [1-O-(4-aminobenzoyl)-β-D-glucopyranose]: CHEBI:139329; formula C13H17NO7, charge 0; SMILES Nc1ccc(C(=O)OC2OC(CO)C(O)C(O)C2O)cc1
- UDP [UDP(3−)]: CHEBI:58223; formula C9H11N2O12P2, charge -3; SMILES O=c1ccn([C@@H]2O[C@H](COP(=O)([O-])OP(=O)([O-])[O-])[C@@H](O)[C@H]2O)c(=O)[nH]1
Reaction SMILES (left to right): NC1=CC=C(C(=O)[O-])C=C1.O=C1C=CN([C@@H]2O[C@H](COP(=O)([O-])OP(=O)([O-])O[C@H]3O[C@H](CO)[C@@H](O)[C@H](O)[C@H]3O)[C@@H](O)[C@H]2O)C(=O)N1>>NC1=CC=C(C(=O)OC2OC(CO)C(O)C(O)C2O)C=C1.O=C1C=CN([C@@H]2O[C@H](COP(=O)([O-])OP(=O)([O-])[O-])[C@@H](O)[C@H]2O)C(=O)N1
Status: approved, chemically balanced.
Gene Ontology function: GO:0080002 UDP-glucose:4-aminobenzoate acylglucosyltransferase activity
Cross-references: MetaCyc RXN-6142

Literature: PMID:12668665, PMID:18385129
